BTF3: innate immunity interactions
Curated in InnateDB. Organism: Homo sapiens.

APP interacts with BTF3 (physical association). protein array, PMID 21832049
BTF3 interacts with TXLNA (physical association). two hybrid, PMID 25416956
BTF3 interacts with TXLNB (physical association). two hybrid, PMID 25416956
CTNNB1 physically interacts with BTF3 (physical interaction). coimmunoprecipitation, kidney cell line, PMID 15492215